Pathway figure: Mechanism of mcr‐mediated colistin resistance; adapted from (Sun et al., )
Paper: Mcr colistin resistance gene: a systematic review of current diagnostics and detection methods. John Osei Sekyere. Microbiologyopen. 2019 Apr;8(4):e00682. PMC6530528, Figure 1
Possible Homo sapiens genes, matched automatically to the figure's text: FAS

Caption: Mechanism of mcr‐mediated colistin resistance; adapted from (Sun et al., ). (a) Schematic representation for LPS‐lipid A modification by MCR‐2 in E. coli. In the cytoplasm, bacterial LPS‐lipid A is synthesized using UDP‐GlcNAc as the primer substrate. The fatty acid intermediates (C12 and C14) from the bacterial type II fatty acid synthesis (FAS II) pathway enter into the conservative 10‐step route of lipid A synthesis involving nine enzymes (LpxA, LpxC, LpxD, LpxH, LpxB, LpxK, LpxL, LpxM, and KdtA). The nascent lipid A from the cytoplasm is translocated by the ABC transporter MsbA, a lipid flippase (35), across the inner membrane into the periplasm. The integral membrane protein MCR‐2 is supposed to be localized on the periplasm side of inner membrane and catalyzes the chemical modification of the 2‐keto‐3‐deoxyoctulosonic acid (Kdo2)‐lipid A, giving Kdo2‐PEA‐4 = ‐lipid A. The modified form of Kdo2‐lipid A, Kdo2‐PEA‐4 = ‐lipid A, then is exported by LptABCFG and LptDE into the outer leaflet of the outer membrane (36), thus reducing the negative membrane charge. That is the reason for the low/decreased affinity of bacterial surface to the cationic antibiotic polymyxin. (b) Chemical reaction in which MCR‐2 catalyzes the modification of lipid A with 4 = ‐phosphatidylethanolamine. MCR‐2 catalyzes the addition of phosphatidylethano‐ lamine to position 4 = of lipid A, giving the final products of both PEA‐4 = ‐lipid A and diacylglycerol
